One subsystem of OptFlux repository model iAbaylyiV4, a genome-scale metabolic model of Acinetobacter baylyi ADP1: 2 reactions and 2 genes.
The model file names no subsystems; reactions are grouped by the subsystem or pathway that their identifiers have in BiGG, VMH, KEGG or MetaCyc, so a group may be only a fragment of its pathway.

1. adenosylmethionine--8-amino-7-oxononanoate aminotransferase
   s-adenosyl-l-methionine + 8-amino-7-oxononanoate <-> 7,8-diaminononanoate + s-adenosyl-4-methylthio-2-oxobutanoate  (cytosol)
   Genes: bioA [ACIAD0856]

2. dethiobiotin synthase
   7,8-diaminononanoate + co2 + atp -> phosphate + dethiobiotin + adp  (cytosol)
   Genes: bioD [ACIAD0859]

Genes: bioD, bioA

Subsystem: biotin biosynthesis I